A glycan

Properties
- Mass: 5276.9 (Asn)
- Composition: (Gal)10 (GalNAc)5 (GlcNAc)7 (LFuc)5 (Man)3 (Asn)1

The glycan described above: Hyosophorin
KEGG glycan G09054
Also called: (Gal)10 (GalNAc)5 (GlcNAc)7 (LFuc)5 (Man)3 (Asn)1

Cross-references
- CCSD
- GlyTouCan: G57923CY
- JCGGDB: JCGG-STR000735
